Organism: Acidithiobacillus ferrooxidans (strain ATCC 23270 / DSM 14882 / CIP 104768 / NCIMB 8455) (Ferrobacillus ferrooxidans (strain ATCC 23270))

Sub-pathway: D-glyceraldehyde 3-phosphate from glycerone phosphate
Step 1 of 1: Triosephosphate isomerase, gene tpiA (AFE_2633), UniProt B7J7U7, EC 5.3.1.1
  D-glyceraldehyde 3-phosphate = dihydroxyacetone phosphate [RHEA:18585]
  Location: Cytoplasm
  Function: Involved in the gluconeogenesis. Catalyzes stereospecifically the conversion of dihydroxyacetone phosphate (DHAP) to D-glyceraldehyde-3-phosphate (G3P).
  Evidence for the pathway: by sequence model

Sub-pathway: pyruvate from D-glyceraldehyde 3-phosphate
Step 2 of 5: Phosphoglycerate kinase, gene pgk (AFE_3250), UniProt B7JBC8, EC 2.7.2.3
  (2R)-3-phosphoglycerate + ATP = (2R)-3-phospho-glyceroyl phosphate + ADP [RHEA:14801]
  Location: Cytoplasm
  Evidence for the pathway: by sequence model
Step 4 of 5: Enolase, gene eno (AFE_0849), UniProt B7J6R4, EC 4.2.1.11
  (2R)-2-phosphoglycerate = phosphoenolpyruvate + H2O [RHEA:10164]
  Cofactors: Mg(2+)
  Location: Cytoplasm. Secreted. Cell surface
  Function: Catalyzes the reversible conversion of 2-phosphoglycerate (2-PG) into phosphoenolpyruvate (PEP). It is essential for the degradation of carbohydrates via glycolysis.
  Evidence for the pathway: by sequence model

Pathway: glycolysis (carbohydrate degradation) in Acidithiobacillus ferrooxidans (strain ATCC 23270 / DSM 14882 / CIP 104768 / NCIMB 8455) (Ferrobacillus ferrooxidans (strain ATCC 23270)).
